9-aminocamptothecin
Homo sapiens, Comparative Toxicogenomics Database, MeSH C080125

Effects on cell and tissue processes:
- 9-aminocamptothecin results in increased apoptotic process, in Lung, Cell Line, Tumor (PMID 24549232)
- 9-aminocamptothecin results in decreased cell population proliferation, in Lung, Cell Line, Tumor (PMID 24549232)
- olomoucine promotes the reaction [9-aminocamptothecin results in decreased cell population proliferation], in Lung, Cell Line, Tumor (PMID 24549232)
- Roscovitine promotes the reaction [9-aminocamptothecin results in decreased cell population proliferation], in Lung, Cell Line, Tumor (PMID 24549232)
- 9-aminocamptothecin results in increased negative regulation of mitotic cell cycle, in Lung, Cell Line, Tumor (PMID 24549232)
